Organisms with evidence: Glycine max, Arabidopsis thaliana
Source: PlantCyc 17.0

Reactions in order:
1. oleoyl-CoA + a glycerolipid <=> a [glycerolipid]-oleate + coenzyme A (EC 2.3.1.23)
   enzyme: lysophospholipid oleoyltransferase [Arabidopsis thaliana], encoded by LPLAT1 (AT1G12640); evidence: PMID 18154737, 22233193, 24189065. Note: Acyl-CoA:lysophospholipid acyltransferase (LPLAT) enzymes have central roles in acyl editing of phospholipids. These enzymes catalyze acyl exchange between acyl-CoA and position sn-2 of several phospholipids. The LPLAT1 gene of Arabidopsis thaliana encodes an enzyme that interacts with several phopholipids, including sn-phosphatidylcholin (PC), phosphatidylethanolamine (PE), and phosphatidylserine (PS). It can also interact with phosphatidylglycerol (PG) in vitro. In the forward reaction the enzyme incorporates acyl-CoAs into lysophospholipids, where they are often subject to further desaturation. In the reverse direction the enzyme releases the polyunsaturated acyl-CoAs, enabling their incorporation into diacylglycerol and triacylglycerol via the Kennedy pathway. The forward reaction involves the breaking of a thioester bond and forming an oxygen ester, and is strongly exothermic. Thus equilibrium of the LPCAT reaction favors the forward direction, and the reverse reaction requires that the pool sizes of acyl-CoAs is very small. The LPLAT1 gene of Arabidopsis thaliana was cloned and expressed in yeast and characterized biochemically in microsomal preparations of the cells. In the forward direction the enzyme showed a preference for C18-unsaturated acyl-CoAs, and was able to acylate both sn positions of PC, with a preference for the sn-2 position. When acting in the reverse direction, the enzyme had similar activity with sn-2-bound oleoyl, linoleoyl, and linolenoyl groups. It catalyzed the removal of a ricinoleoyl group 4–6-fold faster.
2. a [glycerolipid]-oleate + 2 reduced ferredoxin [iron-sulfur] cluster + dioxygen + 2 H+ => a [glycerolipid]-linoleate + 2 oxidized ferredoxin [iron-sulfur] cluster + 2 H2O (EC 1.14.19.23)
   enzyme: oleoyl-lipid 12-desaturase [Spinacia oleracea], encoded by FAD6; located in plastid membrane; evidence: PMID 7948918. Note: Acyl-lipid ω6 desaturase (n-6 desaturase) introduces the second double bond in the biosynthesis of 16:3 and 18:3 fatty acids, A plastidial membrane-bound n-6 desaturase was purified from spinach chloroplast envelope membranes. The molecular mass of the protein was estimated by SDS-PAGE to be 40 kDa. The highest specific activity of the desaturase in the final preparation was 196 nmol/min per mg protein with free oleate as the substrate. In vivo the enzyme does not act on free fatyty acids but on acids already linked to glycerolipids. The N-terminal amino acid sequence of the protein was determined and used for identification of the gene encoding it, which includes a 65 amino acids plastidial leader peptide. Comparison of the plastidial ω6 desaturase with the homologous enzyme from cyanobacteria showed about 50% amino acid homology. Comparison with other desaturases revealed three histidine boxes with the general sequence HXXXH that are highly conserved in all membrane-bound desaturases.
3. a [glycerolipid]-oleate + 2 ferrocytochrome b5 + dioxygen + 2 H+ => a [glycerolipid]-linoleate + 2 ferricytochrome b5 + 2 H2O (EC 1.14.19.22)
   enzyme: omega-6-oleate desaturase [Arabidopsis thaliana], encoded by fad2 (AT3G12120), fad6 (AT4G30950)
   enzyme: oleoyl-lipid 12-desaturase [Physaria fendleri], encoded by AH12; evidence: PMID 9680976. Note: Utilizing the nucleotide sequence of the oleate 12-hydroxylase from Ricinus communis (castor bean), the homologous gene (AH12) was identified from seeds of Physaria fendleri. AH12 has a sequence similarity of 81% to FAD2 from Arabidopsis (which encodes a desaturase) and 71% identity to the castor bean gene, suggesting that the enzyme may have both hydroxylase and desaturase activity. The molecular function of AH12 as an oleate 12-hydroxylase was shown by expressing the gene in transgenic Arabidopsis plants which then accumulated hydroxylated fatty acids. In addition, the expression of AH12 in transgenic Brassica napus seeds which are unable to produce hydroxylated fatty acids resulted in the accumulation of 18:1-OH (ricinoleic acid) and 18:2-OH (densipolic acid) monohydroxylated fatty acids. The molecular function as a Δ15-desaturase could be demonstrated in fad2-3 mutant transgenic Arabidopsis which were unable to produce desatured hydroxylated acids. The expression of AH12 caused the accumulation of 18:2-OH fatty acids and a general elevation of hydroxylated fatty acids. The expression of AH12 also partially rescued the mutant phenotype of the fad2-3 Arabidopsis mutant indicating its bifunctionality as hydroxylase:desaturase. Both activities could also be directly measured in root extracts of transgenic Arabidopsis plants (desaturase 0.023 pmol/mg/min; hydroxylase 0.011 pmol/mg/min. It has been shown for the FAD2 enzyme from Arabidopsis thaliana that cytochrome b5 serves as the electron donor [PMID 17227547, 22384013]. However, no direct study of the electron donor for the enzyme from Physaria fendleri has been performed so far.
   follows step 1
4. a [glycerolipid]-linoleate + coenzyme A => linoleoyl-CoA + a glycerolipid (EC 2.3.1.23)
   enzyme: lysophospholipid linoleoyltransferase [Arabidopsis thaliana], encoded by LPLAT1 (AT1G12640); evidence: PMID 18154737, 22233193, 24189065. Note: Acyl-CoA:lysophospholipid acyltransferase (LPLAT) enzymes have central roles in acyl editing of phospholipids. These enzymes catalyze acyl exchange between acyl-CoA and position sn-2 of several phospholipids. The LPLAT1 gene of Arabidopsis thaliana encodes an enzyme that interacts with several phopholipids, including sn-phosphatidylcholin (PC), phosphatidylethanolamine (PE), and phosphatidylserine (PS). It can also interact with phosphatidylglycerol (PG) in vitro. In the forward reaction the enzyme incorporates acyl-CoAs into lysophospholipids, where they are often subject to further desaturation. In the reverse direction the enzyme releases the polyunsaturated acyl-CoAs, enabling their incorporation into diacylglycerol and triacylglycerol via the Kennedy pathway. The forward reaction involves the breaking of a thioester bond and forming an oxygen ester, and is strongly exothermic. Thus equilibrium of the LPCAT reaction favors the forward direction, and the reverse reaction requires that the pool sizes of acyl-CoAs is very small. The LPLAT1 gene of Arabidopsis thaliana was cloned and expressed in yeast and characterized biochemically in microsomal preparations of the cells. In the forward direction the enzyme showed a preference for C18-unsaturated acyl-CoAs, and was able to acylate both sn positions of PC, with a preference for the sn-2 position. When acting in the reverse direction, the enzyme had similar activity with sn-2-bound oleoyl, linoleoyl, and linolenoyl groups. It catalyzed the removal of a ricinoleoyl group 4–6-fold faster.
   follows step 2

Genes (5): LPLAT1, FAD6, fad2, AH12, fad6

The pathway described above is: linoleate biosynthesis I (plants)

Identifier: PWY-5995
Pathway class: Linoleate Biosynthesis
Linked pathways: oleate -> oleate biosynthesis I (plants)
References: PMID 16236153, 8587990, 11607123, 7846158, 10677432

Summary:
Linoleate (18:2) is a polyunsaturated fatty acid that is abundant in many vegetable oils, especially safflower and sunflower oils. It is an essential dietary requirement for all mammals that lack the delta12 desaturase that produces it. Linolenate (18:3), a further desaturated form from linoleate is the precursor of plant hormone jasmonic acids. Linoleate is derived from oleate (18:1). The second double bound was inserted after oleate is attached to lipids (see glycolipid desaturation, phospholipid desaturation). As depicted here, free oleate after released from oleoyl-[acp], is activated as oleoyl-CoA. Oleoyl-CoA is then incorporated into lipids and is further desaturated to linoleoyl groups.
